Caption: Allosteric regulations of glycolysis confer metabolic plasticity with respect to local pO2. Enzymes are represented in italicized blue font and their substrates in bold black. Because the glycolytic flux is nominally faster than OXPHOS, the Pasteur Effect has been evolutionary selected to couple both metabolic rates. The energy metabolites glucose-6-P, ATP, and citrate restrain the glycolytic flux through allosteric inhibition of key glycolytic enzymes, as represented by the red arrows. Inhibition is at its climax when oxygen is not a limiting substrate for OXPHOS, thus allowing the full oxidation of glucose. When oxygen levels are limited or when the pO2 fluctuates, full glucose oxidation, and consequently the levels of ATP and citrate produced oxidatively are decreased. The Pasteur Effect is reset to less pronounced inhibition, thus allowing accelerated glycolysis to compensate for defective ATP production. An extreme situation characterized by full inhibition of the Pasteur Effect is met under severe hypoxia. The energetic crisis is associated with an increase in the cellular levels of fructose-1,6-bisP, ADP, AMP, and inorganic phosphate (Pi). These molecules exert a series of allosteric stimulations (represented by the green arrows) that accelerate the glycolytic flux. Glycolysis thus becomes the main source of cellular ATP production, a rescue situation allowing short-term cell survival until the pO2 is restored. Other abbreviations: GAPDH, glyceraldehyde-3-phosphate dehydrogenase; P, phosphate; PPP, pentose phosphate pathway; TCA, tricarboxylic acid (cycle).
Paper: Anticancer Targets in the Glycolytic Metabolism of Tumors: A Comprehensive Review. Paolo E. Porporato, et al. Front Pharmacol. 2011;2:49. PMC3161244, F1
Pathway figure: Allosteric regulations of glycolysis confer metabolic plasticity with respect to local pO2
